Target: CLIC3
Organism: Homo sapiens
Identifier: O95833
Protein name: Chloride intracellular channel protein 3

Regulation collected from pathway and interaction resources:
MAPK15 (Mitogen-activated protein kinase 15) acts on CLIC3 [HPRD, PhosphoPoint; PMID 9880541]
AR (Androgen receptor) regulates transcription of CLIC3 [HTRIdb; PMID 20610535]
GATA3 (Trans-acting T-cell-specific transcription factor GATA-3) induces transcription of CLIC3 [HTRI, HTRIdb, DoRothEA confidence D; PMID 19559773]
Binding partners, no direction known: PROSER2 [HINT, HuRI; PMID 33961781]

Intercellular roles and location: ecm, extracellular, intracellular, plasma membrane, secreted, transmembrane